IPA pathways specific to each CRC-LM phenotype
Proteomic Landscape of Colorectal Cancer Derived Liver Metastasis Reveals Three Distinct Phenotypes With Specific Signaling and Enhanced Survival. Paula Nissen, et al. Mol Cell Proteomics. 2025 Aug;24(8). PMC12335997, F4

IPA pathways specific to each CRC-LM phenotype. Canonical pathways extracted from ingenuity pathway analysis (IPA) for (A) CRLM-SD, (B) CRLM-CA, and (C) CRLM-OM. For CRLM-SD the adapted spliceosomal cycle is depicted in (A). For CRLM-CA the complement system pathway is projected in (B) and for CRLM-OM the fatty acid beta oxidation I in (C). All red marked proteins (complexes) were found significantly higher abundant in the assigned group (q-value <0.05; 2 FC). All green marked proteins (complexes) were found significantly lower abundant in the assigned group (q-value <0.05; 2 FC). Gray proteins were identified in the dataset but not significantly abundant. White proteins were not found in the dataset. Orange and blue proteins were predicted to be increased or decreased in concentration based on linked significantly abundant proteins found in the pathway. CRLM-SD, CRLM-splice-driven; CRLM-CA, CRLM-complement-associated; CRLM-OM, CRLM-oxidative metabolic; FC, fold change
